Regulated entity: PROC
Type: protein
Organism: Homo sapiens
Identifier: P04070
Protein name: Vitamin K-dependent protein C

Curated causal relations that act on it:
1. GGCX (Vitamin K-dependent gamma-carboxylase) up-regulates the activity of PROC by carboxylation.
  Evidence (PMID 28125048; Homo sapiens): Gamma-carboxylation is essential in the activation and proper functioning of multiple VK-dependent proteins (VKDP), the most well-known of which are involved in blood clotting, including coagulation factors (FII, FVII, FIX and FX) and natural anti-clotting agents (protein C, protein S (ProS; OMIM*176880) and protein Z
2. Thrombin-Thrombomodulin (complex: F2, THBD) up-regulates the activity of PROC by cleavage.
  Evidence (PMID 29880919; Homo sapiens, blood plasma): Thrombin also activates the negative regulators of the cascade, after complexing with thrombomodulin (TM) and endothelial protein C receptor (EPCR), to activate protein C (PC) to activated PC (APC).